Annexin A1 in inflammation
Advancements of Annexin A1 in inflammation and tumorigenesis. Gang Shao, et al. Onco Targets Ther. 2019;12:3245-3254. PMC6500875, F2

Mechanisms of Annexin A1 in inflammation. Annexin A1, glucocorticoid-induced synthesis in neutrophils, activates the MAPK/ERK signaling pathway through FPRs and reduces neutrophil activity to inhibit inflammatory responses. Externalization of Annexin A1 promotes clearance of apoptotic cells and stimulates T cell proliferation and differentiation, contrary to the action of glucocorticoids. ICAM1 was released through endothelial cells induced by cleaved Annexin A1 to enhance the transendothelial migration capacity of neutrophils and promote the inflammatory response.

Automatic matches of the figure's words to Homo sapiens gene names (unchecked): ICAM1, FPR2, TNF
